Chlorpyrifos (part 1 of 8)
Rattus norvegicus, Comparative Toxicogenomics Database, MeSH D004390

Chlorpyrifos results in decreased expression of mRNA:
- Alcam, Arc, Arpc5l, Asic1, Atp2b4, Axin2, Bcr, Bex1, Bex4, Btg2, Cacna1c, Cartpt, Cavin4, Ccdc90b, Cd47, Cdc42bpa, Cdh13, Celf2, Clcn3, Csde1, Dlg1, Dlg2, Dlgap2, Dnal1, Dtnb, Dusp1, Eif3a, Eif5, Emd, Epas1, Epha5, Fktn, Foxn3, Gabrb2, Gbf1, Gda, Glg1, Glra2, Gng10, Gpr149, Gpr85, Grb14, Gria2, Gria3, Gria4, Grik2, Grin2a, Gsk3b, H2az2, H3f3b, Hmgb3, Hmgn1, Hmgn2, Hnrnpd, Hsp90aa1, Htr2c, Igf2r, Igfbp5, Igsf11, Irak1bp1, Junb, Kdm5b, Khdrbs2, Klf13, Kras, L1cam, Lpar1, Lysmd3, Map2k1, Med1, Meis2, Mindy2, Mtdh, Mtmr9, Nab1, Ncam1, Ndufb3, Negr1, Nfat5, Nfib, Notch1, Nr4a1, Nras, Pak3, Pcdha6, Pclo, Pcp4l1, Pde3b, Pgls, Pigc, Pip4k2a, Pja2, Ppp1r2, Prkca, Prkce, Ptprf, Rab14, Rasgrp1, Rbfox2, Reep5, Robo2, Sc5d, Sec63, Sema4f, Sf3b1, Sh3bp4, Sh3kbp1, Slc24a2, Slc2a13, Slc38a1, Smarcd1, Snora19, Sptbn1, Srf, Srpk2, St8sia3, Sulf1, Synpr, Synrg, Syt6, Syt9, Tbl1xr1, Tcaf1, Tcf4, Tenm2, Tmeff1, Tmod2, Tnr, Tob2, Trak2, Tsn, Uchl3, Xiap, Ythdf2, Zdhhc20, Zdhhc21, Zdhhc23, Zfp386, Zfp91, Zmiz1, Zfp622, Zfp644 (PMID 18668222)
- Adcy1, Adra1a, Adra1d, Adra2c, Adrb1, Adrb3, Ap1b1, Ap1g1, Ap1m1, Arrb1, Bag1, Chat, Chrm5, Chrna7, Cnp, Drd2, Gfap, Gmfb, Gnai3, Gng12, Grik4, Grk2, Gsta2, Gstm3, Htr2b, Htr5a, Mgst2, Mobp, Mpz, Nrcam, Pde5a, Prkch, Slc1a2, Slc6a8, Sod3 (PMID 17452286)
- Aldh7a1, Ccnb1, Cdh22, Dnajb1, Dnm1l, Ednrb, Elavl4, Etnk1, Glrb, Hnrnpf, Matr3, Mex3c, Mrfap1, Mycbp2, Neurod1, Nfix, Oxct1, Rbm39, Rnase4, Sh3bgrl, Slc12a2, Tnrc6b (PMID 20691718)
- Bex2, Ddit4, Egr1, Fscn2, Fus, Fzd5, Gnao1, Hexim2, Hmga1, Inpp5j, Mettl15, Pak2, Reep6, Runx2, Zfp362, Zfp36l2, Zfp703 (PMID 27905518)
- Fzd3, Fzd9, Klk1b3, Ntf3, Ntrk2, Ntrk3, Wnt2, Wnt5a, Wnt9a, Wnt9b (PMID 18502319)
- Acaca, Cd36, Dgat1, Dgat2, Fasn, G6pc1, Il1b, Slc2a2 (PMID 33994353)
- Grin3a, Grin3b, Grm6, Gsta5, Gsto2, Mgst3, Sod1, Sod2 (PMID 19440498)
- Avpr1a, Cck, Pdyn, Sst, Sstr2, Tac4 (PMID 20682304)
- Chrm3, Chrna5, Chrnb4, Chrng, Slc5a7 (PMID 18812211)
- Hsd17b3, Nr5a1, Ppargc1a, Sirt1, Tert (PMID 33586219)
- Atp13a1, Bst1, Gba3, Lamp3 (PMID 21968025)
- Bcl2, Cat, Gpx1, Gsr (PMID 31823260)
- Chrm1, Mag, Ngf, Reln (PMID 16675515)
- Calm2, Pik3cd, Plcg2 (PMID 32905263)
- Fgf2, Fgf20, Fgf22 (PMID 17589599)
- Hmox1, Nqo1, Nr1h4 (PMID 38849050)
- Muc17, Muc2, Ocln (PMID 34075131)
- Atp2a1, Atp2a2 (PMID 32289335)
- Becn1, Map1lc3b (PMID 35439518)
- Chrna1, Ryr1 (PMID 31879696)
- Cldn4, Tjp1 (PMID 25019507)
- Dmbt1, Rela (PMID 30621213)
- Htr3b, Slc6a4 (PMID 18835401)
- Prkci, Prkd1 (PMID 19368821)
- Slc17a8, Slc7a11 (PMID 20600679)
- Wnt3a, Wnt7a (PMID 39419344)
- Ache (PMID 24291005)
- Bdnf (PMID 32387648)
- Cyp11a1 (PMID 20211256)
- Fos (PMID 12464398)
- Maoa (PMID 32006337)
- Nfe2l2 (PMID 30497708)
- Pon1 (PMID 31400774)
- Pvalb (PMID 34858468)

Chlorpyrifos results in increased expression of mRNA:
- Acsl5, Arl5a, Baalc, Casq2, Ccndbp1, Cinp, Cpeb1, Edc4, Fam81a, Fmnl1, Fntb, Fxyd7, Ggt7, Hypk, Inpp5d, Kdm8, Klhl8, Mcrs1, Mlec, Mpdu1, Mrpl51, Mtfp1, Ninj1, Otub1, Rbm4, Rims3, Rnf112, Rpl27, S1pr1, Scg3, Scp2, Sec14l2, Shkbp1, Stx5, Ubc (PMID 18668222)
- Abcg8, Ahr, Amigo3, Atp6v1c1, Birc6, Calr, Ctnnb1, Ddx39b, Gp9, Gpc3, Grk2, Hmox1, Hspb7, Kcnh6, Lrfn1, Men1, Ppp4r4, Ptk2, Pxn, RGD1565959, Scd, Sim2, Slc30a3, Sod2, Sox18, Srf, Steap2, Ervfrd-1, Tcrb, Tesk2, Tmem127l1, Ttbk2, Vnn1, Vwa5b1 (PMID 20691718)
- Adcy4, Adcy9, Adcyap1, Adrb2, Cat, Chga, Chgb, Chrm2, Chrna10, Chrnb2, Dbh, Gfra2, Gna14, Gnai2, Gria3, Grin2b, Grin3a, Grk3, Grm2, Grm7, Gstm1, Gstm4, Gstm5, Gstt1, Htr2a, Htr3b, Pde8a, Pkib, Prkaa1, Prkab2, Slc18a2, Sod1, Tph1 (PMID 17452286)
- Efnb2, Epha4, Erbb4, Fzd3, Gli3, Notch2, Nrg1, Pou2f1, Pou2f2, Pou3f2, Sox11, Sox6, Tcf7l2 (PMID 34858468)
- Gria1, Grik4, Grik5, Grin1, Grina, Grm4, Gstk1, Gstm6, Gsto1, Gstp1, Gstt2, Mgst2 (PMID 19440498)
- Ache, Adra2a, Comt, Drd1, Nefl, Nefm, Slc18a3, Slc6a2, Slc6a8, Th (PMID 18812211)
- Crh, Gal, Npy, Nts, Oprd1, Oxtr, Penk, Tacr3, Vipr1 (PMID 20682304)
- Dkk1, Dkk3, Dvl1, Fzd7, Ntf4, Ntrk1, Wnt2b (PMID 18502319)
- Cort, Crhbp, Mir132, Mir212, Nptx2, Pnoc (PMID 26775027)
- Adh7, Arpc1b, Cacna1s, Sult2a1 (PMID 32905263)
- Bax, Casp3, Il1b, Nos2 (PMID 31823260)
- Cavin3, Prkcb, Prkce, Prkd3 (PMID 19368821)
- Defb1, Defb4, Tlr2, Tlr4 (PMID 34075131)
- Col1a1, Lpl, Pparg (PMID 33994353)
- Htr1d, Htr2b, Htr5a (PMID 18835401)
- Myh1, Myh2, Ryr1 (PMID 32289335)
- Slc1a3, Slc1a4, Slc1a5 (PMID 20600679)
- Acmsd, Snca (PMID 21968025)
- Chd9, Cpeb2 (PMID 30621213)
- Fos, Tp53 (PMID 12464398)
- Hoxa10, Hoxa11 (PMID 39419344)
- Il6, Tnf (PMID 26524701)
- Keap1, Rela (PMID 38849050)
- Atp2a1 (PMID 31879696)
- Bdnf (PMID 17893397)
- Fgfr4 (PMID 17589599)
- Gabra2 (PMID 31618664)
- Gfap (PMID 16675515)
- Gsk3b (PMID 30497708)
- Hdac1 (PMID 30290214)
- Htr1a (PMID 35448458)
- Mir3564 (PMID 27905518)
- Mtor (PMID 35439518)
- Nefh (PMID 28385489)
- Ocln (PMID 25019507)
- Parp1 (PMID 33908150)
- Xdh (PMID 31400774)

Chlorpyrifos affects the expression of mRNA:
- Adcy10, Adra2a, Ap1g2, Casp12, Casp9, Drd4, Gap43, Gna12, Gna13, Gpx4, Grid1, Grin2a, Gsr, Htr1a, Htr6, Mog, Pde1c, Prkag2, Prkar2b, Prkd3, Slc6a2, Sp1 (PMID 17452286)
- Adra1a, Adra1d, Adrb2, Adrb3, Bche, Chga, Chrm1, Chrm5, Chrna9, Chrnb3, Chrnd, Chrne, Grk3, Slc18a1, Slc18a2, Slc6a3 (PMID 18812211)
- Cgref1, Fry, Lrrn3, Mdk, Mgp, Negr1, Pdzd8, Rbp4, Slit1, Slit3, Spata2, Specc1l, Srgn, Wnt4 (PMID 26775027)
- Bdnf, Dvl2, Fgf1, Fgf17, Fgf18, Fgf23, Fgf9, Fgfr2, Fzd1, Fzd5, Wnt1, Wnt10b (PMID 18502319)
- Gpx2, Gpx7, Gria3, Grid2, Grik3, Grm5, Gss, Gsta4, Gstm2, Gstk1, Gstm1 (PMID 19440498)
- Cldn5, Tjp1, Trpc4 (PMID 22611033)
- Htr1b, Htr5b, Htr7 (PMID 18835401)
- Chrna6, Chrna7 (PMID 18977431)
- Atp2a2 (PMID 31879696)
- Cldn4 (PMID 34075131)
- Esr1 (PMID 34858468)
- Fgf11 (PMID 17589599)
- Gnrh1 (PMID 11394642)
- Gtf3c6 (PMID 27905518)
- Ngf (PMID 17893397)
- Tac1 (PMID 20682304)

Chlorpyrifos results in increased expression of protein:
- Adam23, Aldh7a1, Atp6v1b2, Camk2a, Cnp, Csrp1, Gad2, Itih3, Mbp, Nefl, Pgm2l1, Plp1, Plpbp, Psmb5, Psmd4, Rock2, Sacm1l, Slc6a11, Slk (PMID 34058248)
- Bax, Becn1, Nox1, Sqstm1, Stat1 (PMID 29859868)
- Mapk14, Nos2, Parp1, Ptgs2, Vegfa (PMID 33908150)
- Aif1, Il6, Tlr4, Tnf (PMID 26524701)
- Casp8, Casp9 (PMID 30990955)
- Crhbp, Npy (PMID 26775027)
- Grin1, Grin2a (PMID 28975519)
- Mpo, Prl (PMID 34678318)
- Pcna, Pgr (PMID 26518068)
- Ace (PMID 38042398)
- Bdnf (PMID 17893397)
- Casp3 (PMID 32096903)
- Crp (PMID 39419344)
- Ddit4 (PMID 30621213)
- Fshb (PMID 23364943)
- Gpt (PMID 27760213)
- Hmox1 (PMID 22714038)
- Il1b (PMID 31823260)
- Mtor (PMID 35439518)
- Rela (PMID 38849050)

Chlorpyrifos results in increased methylation of gene:
- Aldh3a1, Ank3, Apc2, Atp5pf, C1qc, Calm2, Cd274, Col9a1, Cyp3a18, Ddc, Ddx3y, Dnmt3a, Dnmt3l, Eif4g3, Far1, Gab2, Gcdh, Gpx8, Hnmt, Hspa5, Il17a, Kcnj4, Kcnmb2, Mdh1, Mdh2, Mrpl14, Mrps16, Ndufa8, Nos1, Nox3, Nrg4, P2ry12, Phax, Pik3cd, Plcg2, Ppp1r3c, Rae1, Rasal3, Rps23, RT1-CE11, RT1-CE7, Senp17, Senp18, Sgms2, Slamf1, Slc25a17, Sox9, Stam2, Tdo2, Tiam1, Vegfa, Vegfb (PMID 32905263)

Chlorpyrifos results in decreased expression of protein:
- Acaa2, Dclk1, Dmtn, Enoph1, Eprs1, Fbxl16, Gria2, Hapln1, Hba-a2, Hebp1, Hnrnpm, Nono, Nptn, Ppp1r9a, Psma2, Sfxn5, Sh3bgrl3, Sptbn2, Trap1 (PMID 34058248)
- Iapp, Ins1, Ins2 (PMID 29109040)
- Sod1, Sod2, Th (PMID 22714038)
- Cat, Gsr (PMID 31823260)
- Chrm1, Chrm3 (PMID 30035273)
- Igf1, Lep (PMID 33994353)
- Ncor2, Phb2 (PMID 26518068)
- Ache (PMID 32096903)
- Ar (PMID 34352351)
- Bcl2 (PMID 29859868)
- Ctnnb1 (PMID 39419344)
- Dmbt1 (PMID 30621213)
- Fos (PMID 17190973)
- Fshb (PMID 33586219)
- INSB (PMID 27760213)
- Lhb (PMID 34060014)
- Pon1 (PMID 31400774)
- Slc2a4 (PMID 32685429)
- Star (PMID 20211256)

Chlorpyrifos results in decreased methylation of gene:
- Acat2, Adh7, Ap2s1, Arpc1b, Atf6, Cacna1s, Col9a1, Cox6a2, Cryab, F2r, Fcgr2a, Fgd3, Fgf23, Hdac1, Mas1, Olr1090, Olr1092, Olr1093, Or1p1, Or2y1g, Or4c35, Or5g27, Or7r1, Psmd14, Ptafr, Sphk1, Sult2a1 (PMID 32905263)

Chlorpyrifos results in decreased activity of protein:
- Chrm1, Chrm2, Chrm3, Chrm4 (PMID 17666426)
- Cyp1a1, Cyp2b1, Cyp3a2, Cyp3a23-3a1 (PMID 15587241)
- Ache, Bche (PMID 11405414)
- Faah, Nceh1 (PMID 21507991)
- GST, Sod1 (PMID 35439518)
- Apeh (PMID 23535398)
- Cat (PMID 22439320)
- Ces1e (PMID 24373905)
- G6pd (PMID 34678318)
- Gsr (PMID 23172834)
- Hmox1 (PMID 38849050)
- Maoa (PMID 32006337)
- Mgll (PMID 23761300)

Chlorpyrifos results in increased activity of protein:
- Casp3, Casp9 (PMID 22714038)
- Ache (PMID 31400786)
- Ahr (PMID 28728110)
- Cat (PMID 31400774)
- Gpt (PMID 33908150)
- Ldhc (PMID 23364943)
- Mpo (PMID 27268782)
- Tgm2 (PMID 20637855)
- Xdh (PMID 34678318)

Chlorpyrifos results in increased secretion of protein:
- Ccl2, Gcg, Ghrl, Gip, Il6, Ppy, Pyy, Tnf (PMID 31400786)

Chlorpyrifos results in increased phosphorylation of protein:
- Mapk1, Mapk3, Mapk8 (PMID 22714038)
- Nfkbia (PMID 30918868)
- Rela (PMID 26215101)
- Snca (PMID 29859868)

Chlorpyrifos results in increased expression of mRNA alternative form:
- Ache (PMID 17366821)
- Hsp90aa1 (PMID 8792849)
- Htr2a (PMID 17452286)

Chlorpyrifos results in increased cleavage of protein:
- Casp3, Prkcd (PMID 29859868)
- Parp1 (PMID 22714038)

Chlorpyrifos results in decreased phosphorylation of protein:
- Mapk1, Mapk3 (PMID 30621213)
- Creb1 (PMID 34352351)

Chlorpyrifos results in decreased secretion of protein:
- Fshb (PMID 31400786)
- Ins1 (PMID 31400774)
- Lhb (PMID 26518068)

Chlorpyrifos results in increased expression of:
- Htr1a, Htr2a, Slc6a4 (PMID 17035140)

Chlorpyrifos results in decreased expression of:
- Tlr2, Tlr4 (PMID 25643018)
- Slc6a4 (PMID 17035140)

Chlorpyrifos affects the expression of protein:
- Grin2b (PMID 28975519)
- Ngf (PMID 17893397)

Chlorpyrifos results in decreased expression of mRNA alternative form:
- Ache (PMID 32896378)

Chlorpyrifos results in decreased expression of protein modified form:
- Esr1 (PMID 26518068)

Chlorpyrifos results in decreased localization of protein:
- Map1lc3b (PMID 35439518)

Chlorpyrifos results in increased lipidation of protein:
- Map1lc3b (PMID 29859868)

Chlorpyrifos affects the metabolism of protein:
- Muc2 (PMID 25643018)

Chlorpyrifos results in increased activity of protein modified form:
- Xdh (PMID 31400774)

Interactions in context:
- [azoxystrobin co-treated with 2-chloro-N-(4-chlorobiphenyl-2-yl)nicotinamide co-treated with Chlorpyrifos co-treated with Glyphosate co-treated with imidacloprid co-treated with Thiabendazole] results in increased methylation of 1700012B07RIKL gene (PMID 33854195)
- Acetylcysteine inhibits the reaction [Chlorpyrifos results in decreased activity of ACHE protein] (PMID 34425170)
- [Carbaryl co-treated with Chlorpyrifos] results in decreased activity of ACHE protein (PMID 23418109)
- [Chlorpyrifos co-treated with Dietary Fats] results in decreased activity of ACHE protein (PMID 32289335)
- [Chlorpyrifos co-treated with Dietary Fats] results in increased expression of ACHE mRNA (PMID 32289335)
- Chlorpyrifos inhibits the reaction [Streptozocin results in decreased activity of ACHE protein] (PMID 31400774)
- Chlorpyrifos promotes the reaction [cypermethrin results in decreased activity of ACHE protein] (PMID 32006337)
- cypermethrin promotes the reaction [Chlorpyrifos results in decreased activity of ACHE protein] (PMID 32006337)
- Dietary Fats inhibits the reaction [Chlorpyrifos results in increased activity of ACHE protein] (PMID 31400786)
- diphenyldiselenide inhibits the reaction [Chlorpyrifos results in decreased activity of ACHE protein] (PMID 30267645)
- Eugenol inhibits the reaction [Chlorpyrifos results in decreased expression of ACHE protein] (PMID 32096903)
- kaempferol inhibits the reaction [Chlorpyrifos results in decreased activity of ACHE protein] (PMID 30497708)
- Metformin inhibits the reaction [Chlorpyrifos results in decreased activity of ACHE protein] (PMID 35448458)
- [Methyl Parathion co-treated with Chlorpyrifos] results in decreased activity of ACHE protein (PMID 11405414)
- Nicotine inhibits the reaction [Chlorpyrifos results in decreased activity of ACHE protein] (PMID 20097188)
- [Propolis co-treated with Chlorpyrifos co-treated with Streptozocin] results in decreased activity of ACHE protein (PMID 31400774)
- [Propolis co-treated with Chlorpyrifos] results in decreased activity of ACHE protein (PMID 31400774)
- [Propolis co-treated with Streptozocin] inhibits the reaction [Chlorpyrifos results in decreased activity of ACHE protein] (PMID 31400774)
- Propolis inhibits the reaction [Chlorpyrifos results in decreased activity of ACHE protein] (PMID 31400774)
- Propolis inhibits the reaction [[Streptozocin co-treated with Chlorpyrifos] results in decreased activity of ACHE protein] (PMID 31400774)
- Quercetin inhibits the reaction [Chlorpyrifos results in decreased activity of ACHE protein] (PMID 30990955)
- [Streptozocin co-treated with Chlorpyrifos] results in decreased activity of ACHE protein (PMID 31400774)
- Streptozocin inhibits the reaction [Chlorpyrifos results in decreased activity of ACHE protein] (PMID 31400774)
- Streptozocin promotes the reaction [[Propolis co-treated with Chlorpyrifos] results in decreased activity of ACHE protein] (PMID 31400774)
- [azoxystrobin co-treated with 2-chloro-N-(4-chlorobiphenyl-2-yl)nicotinamide co-treated with Chlorpyrifos co-treated with Glyphosate co-treated with imidacloprid co-treated with Thiabendazole] results in increased methylation of ACOT2 gene (PMID 33854195)
- [azoxystrobin co-treated with 2-chloro-N-(4-chlorobiphenyl-2-yl)nicotinamide co-treated with Chlorpyrifos co-treated with Glyphosate co-treated with imidacloprid co-treated with Thiabendazole] results in decreased expression of ACOT4 mRNA (PMID 33854195)
- [azoxystrobin co-treated with 2-chloro-N-(4-chlorobiphenyl-2-yl)nicotinamide co-treated with Chlorpyrifos co-treated with Glyphosate co-treated with imidacloprid co-treated with Thiabendazole] results in decreased expression of ACY1 mRNA (PMID 33854195)
- [azoxystrobin co-treated with 2-chloro-N-(4-chlorobiphenyl-2-yl)nicotinamide co-treated with Chlorpyrifos co-treated with Glyphosate co-treated with imidacloprid co-treated with Thiabendazole] results in increased methylation of ADAM15 gene (PMID 33854195)
- [azoxystrobin co-treated with 2-chloro-N-(4-chlorobiphenyl-2-yl)nicotinamide co-treated with Chlorpyrifos co-treated with Glyphosate co-treated with imidacloprid co-treated with Thiabendazole] results in increased methylation of ADAMTSL3 gene (PMID 33854195)
- [azoxystrobin co-treated with 2-chloro-N-(4-chlorobiphenyl-2-yl)nicotinamide co-treated with Chlorpyrifos co-treated with Glyphosate co-treated with imidacloprid co-treated with Thiabendazole] results in increased expression of ADCY6 mRNA (PMID 33854195)
- [azoxystrobin co-treated with 2-chloro-N-(4-chlorobiphenyl-2-yl)nicotinamide co-treated with Chlorpyrifos co-treated with Glyphosate co-treated with imidacloprid co-treated with Thiabendazole] results in decreased expression of ADRM1 mRNA (PMID 33854195)
- [azoxystrobin co-treated with 2-chloro-N-(4-chlorobiphenyl-2-yl)nicotinamide co-treated with Chlorpyrifos co-treated with Glyphosate co-treated with imidacloprid co-treated with Thiabendazole] results in decreased expression of AFP mRNA (PMID 33854195)
- [azoxystrobin co-treated with 2-chloro-N-(4-chlorobiphenyl-2-yl)nicotinamide co-treated with Chlorpyrifos co-treated with Glyphosate co-treated with imidacloprid co-treated with Thiabendazole] results in decreased expression of AGT mRNA (PMID 33854195)
- Chlorpyrifos binds to and results in increased activity of AHR protein (PMID 14636698)
- [azoxystrobin co-treated with 2-chloro-N-(4-chlorobiphenyl-2-yl)nicotinamide co-treated with Chlorpyrifos co-treated with Glyphosate co-treated with imidacloprid co-treated with Thiabendazole] results in decreased methylation of AIG1 gene (PMID 33854195)
- [azoxystrobin co-treated with 2-chloro-N-(4-chlorobiphenyl-2-yl)nicotinamide co-treated with Chlorpyrifos co-treated with Glyphosate co-treated with imidacloprid co-treated with Thiabendazole] results in increased expression of AKAP8 mRNA (PMID 33854195)
- [azoxystrobin co-treated with 2-chloro-N-(4-chlorobiphenyl-2-yl)nicotinamide co-treated with Chlorpyrifos co-treated with Glyphosate co-treated with imidacloprid co-treated with Thiabendazole] results in increased expression of AKAP8L mRNA (PMID 33854195)
- Chlorpyrifos inhibits the reaction [INS1 protein results in increased phosphorylation of AKT1 protein] (PMID 30918868)
- [azoxystrobin co-treated with 2-chloro-N-(4-chlorobiphenyl-2-yl)nicotinamide co-treated with Chlorpyrifos co-treated with Glyphosate co-treated with imidacloprid co-treated with Thiabendazole] results in decreased expression of ALDH9A1 mRNA (PMID 33854195)
- [azoxystrobin co-treated with 2-chloro-N-(4-chlorobiphenyl-2-yl)nicotinamide co-treated with Chlorpyrifos co-treated with Glyphosate co-treated with imidacloprid co-treated with Thiabendazole] results in decreased expression of ALG2 mRNA (PMID 33854195)
- [azoxystrobin co-treated with 2-chloro-N-(4-chlorobiphenyl-2-yl)nicotinamide co-treated with Chlorpyrifos co-treated with Glyphosate co-treated with imidacloprid co-treated with Thiabendazole] results in decreased expression of ANGPTL4 mRNA (PMID 33854195)
- [azoxystrobin co-treated with 2-chloro-N-(4-chlorobiphenyl-2-yl)nicotinamide co-treated with Chlorpyrifos co-treated with Glyphosate co-treated with imidacloprid co-treated with Thiabendazole] results in increased expression of ANKS3 mRNA (PMID 33854195)
- [azoxystrobin co-treated with 2-chloro-N-(4-chlorobiphenyl-2-yl)nicotinamide co-treated with Chlorpyrifos co-treated with Glyphosate co-treated with imidacloprid co-treated with Thiabendazole] results in decreased expression of ANXA11 mRNA (PMID 33854195)
- [azoxystrobin co-treated with 2-chloro-N-(4-chlorobiphenyl-2-yl)nicotinamide co-treated with Chlorpyrifos co-treated with Glyphosate co-treated with imidacloprid co-treated with Thiabendazole] results in increased expression of APLF mRNA (PMID 33854195)
- [azoxystrobin co-treated with 2-chloro-N-(4-chlorobiphenyl-2-yl)nicotinamide co-treated with Chlorpyrifos co-treated with Glyphosate co-treated with imidacloprid co-treated with Thiabendazole] results in increased expression of APOF mRNA (PMID 33854195)
- [azoxystrobin co-treated with 2-chloro-N-(4-chlorobiphenyl-2-yl)nicotinamide co-treated with Chlorpyrifos co-treated with Glyphosate co-treated with imidacloprid co-treated with Thiabendazole] results in increased expression of ARF2 mRNA (PMID 33854195)
- [azoxystrobin co-treated with 2-chloro-N-(4-chlorobiphenyl-2-yl)nicotinamide co-treated with Chlorpyrifos co-treated with Glyphosate co-treated with imidacloprid co-treated with Thiabendazole] results in decreased methylation of ARPC1A gene (PMID 33854195)
- [azoxystrobin co-treated with 2-chloro-N-(4-chlorobiphenyl-2-yl)nicotinamide co-treated with Chlorpyrifos co-treated with Glyphosate co-treated with imidacloprid co-treated with Thiabendazole] results in increased expression of ASB7 mRNA (PMID 33854195)
- [azoxystrobin co-treated with 2-chloro-N-(4-chlorobiphenyl-2-yl)nicotinamide co-treated with Chlorpyrifos co-treated with Glyphosate co-treated with imidacloprid co-treated with Thiabendazole] results in decreased expression of ASS1 mRNA (PMID 33854195)
- [azoxystrobin co-treated with 2-chloro-N-(4-chlorobiphenyl-2-yl)nicotinamide co-treated with Chlorpyrifos co-treated with Glyphosate co-treated with imidacloprid co-treated with Thiabendazole] results in increased expression of ATOSA mRNA (PMID 33854195)
- [azoxystrobin co-treated with 2-chloro-N-(4-chlorobiphenyl-2-yl)nicotinamide co-treated with Chlorpyrifos co-treated with Glyphosate co-treated with imidacloprid co-treated with Thiabendazole] results in decreased expression of ATP5MC1 mRNA (PMID 33854195)
- [azoxystrobin co-treated with 2-chloro-N-(4-chlorobiphenyl-2-yl)nicotinamide co-treated with Chlorpyrifos co-treated with Glyphosate co-treated with imidacloprid co-treated with Thiabendazole] results in decreased expression of ATP6V0D1 mRNA (PMID 33854195)
- [azoxystrobin co-treated with 2-chloro-N-(4-chlorobiphenyl-2-yl)nicotinamide co-treated with Chlorpyrifos co-treated with Glyphosate co-treated with imidacloprid co-treated with Thiabendazole] results in decreased expression of BAG3 mRNA (PMID 33854195)
- [azoxystrobin co-treated with 2-chloro-N-(4-chlorobiphenyl-2-yl)nicotinamide co-treated with Chlorpyrifos co-treated with Glyphosate co-treated with imidacloprid co-treated with Thiabendazole] results in decreased expression of BANP mRNA (PMID 33854195)
- 3-(indol-3-yl)propionic acid inhibits the reaction [Chlorpyrifos results in increased expression of BAX protein] (PMID 34678318)
- acetovanillone analog inhibits the reaction [Chlorpyrifos results in increased expression of BAX protein] (PMID 29859868)
- Berberine inhibits the reaction [Chlorpyrifos results in increased expression of BAX mRNA] (PMID 35439518)
- Chlorpyrifos promotes the reaction [STAT1 protein binds to BAX promoter] (PMID 29859868)
- [Hesperidin co-treated with Chlorpyrifos] results in increased expression of BAX mRNA (PMID 33908150)
- Plant Extracts inhibits the reaction [Chlorpyrifos results in increased expression of BAX mRNA] (PMID 31823260)
- Plant Extracts inhibits the reaction [Chlorpyrifos results in increased expression of BAX protein] (PMID 31823260)
- Quercetin inhibits the reaction [Chlorpyrifos results in increased expression of BAX protein] (PMID 30990955)
- STAT1 protein affects the reaction [Chlorpyrifos results in increased expression of BAX protein] (PMID 29859868)
- Acetylcysteine inhibits the reaction [Chlorpyrifos results in decreased activity of BCHE protein] (PMID 34425170)
- [Chlorpyrifos co-treated with Pilocarpine] results in decreased activity of BCHE protein (PMID 22874420)
- [Methyl Parathion co-treated with Chlorpyrifos] results in decreased activity of BCHE protein (PMID 11405414)
- 3-(indol-3-yl)propionic acid inhibits the reaction [Chlorpyrifos results in decreased expression of BCL2 protein] (PMID 34678318)
- acetovanillone analog inhibits the reaction [Chlorpyrifos results in decreased expression of BCL2 protein] (PMID 29859868)
- Berberine inhibits the reaction [Chlorpyrifos results in decreased expression of BCL2 mRNA] (PMID 35439518)
- Chlorpyrifos promotes the reaction [iprodione results in decreased expression of BCL2 protein] (PMID 33586219, 34060014)
- [Hesperidin co-treated with Chlorpyrifos] results in decreased expression of BCL2 mRNA (PMID 33908150)
- iprodione promotes the reaction [Chlorpyrifos results in decreased expression of BCL2 protein] (PMID 33586219, 34060014)
- Plant Extracts inhibits the reaction [Chlorpyrifos results in decreased expression of BCL2 mRNA] (PMID 31823260)
- Plant Extracts inhibits the reaction [Chlorpyrifos results in decreased expression of BCL2 protein] (PMID 31823260)
- Quercetin inhibits the reaction [Chlorpyrifos results in decreased expression of BCL2 protein] (PMID 30990955)
- STAT1 protein affects the reaction [Chlorpyrifos results in decreased expression of BCL2 protein] (PMID 29859868)
- [azoxystrobin co-treated with 2-chloro-N-(4-chlorobiphenyl-2-yl)nicotinamide co-treated with Chlorpyrifos co-treated with Glyphosate co-treated with imidacloprid co-treated with Thiabendazole] results in increased expression of BCL9 mRNA (PMID 33854195)
- acetovanillone analog inhibits the reaction [Chlorpyrifos results in increased expression of BECN1 protein] (PMID 29859868)
- Berberine inhibits the reaction [Chlorpyrifos results in decreased expression of BECN1 mRNA] (PMID 35439518)
- Hesperidin inhibits the reaction [Chlorpyrifos results in increased expression of BECN1 protein] (PMID 33908150)
- STAT1 protein affects the reaction [Chlorpyrifos results in increased expression of BECN1 protein] (PMID 29859868)
- [Chlorpyrifos co-treated with Ethylenethiourea] results in decreased expression of BEX2 mRNA (PMID 27905518)
- [azoxystrobin co-treated with 2-chloro-N-(4-chlorobiphenyl-2-yl)nicotinamide co-treated with Chlorpyrifos co-treated with Glyphosate co-treated with imidacloprid co-treated with Thiabendazole] results in decreased expression of BHMT mRNA (PMID 33854195)
- [azoxystrobin co-treated with 2-chloro-N-(4-chlorobiphenyl-2-yl)nicotinamide co-treated with Chlorpyrifos co-treated with Glyphosate co-treated with imidacloprid co-treated with Thiabendazole] results in decreased expression of C1QC mRNA (PMID 33854195)
- Chlorpyrifos promotes the reaction [NGF protein results in increased expression of CAMK2A mRNA] (PMID 28385489)
- Chlorpyrifos promotes the reaction [NGF protein results in increased expression of CAMK2B mRNA] (PMID 28385489)
- [azoxystrobin co-treated with 2-chloro-N-(4-chlorobiphenyl-2-yl)nicotinamide co-treated with Chlorpyrifos co-treated with Glyphosate co-treated with imidacloprid co-treated with Thiabendazole] results in increased expression of CAMK2G mRNA (PMID 33854195)
- [azoxystrobin co-treated with 2-chloro-N-(4-chlorobiphenyl-2-yl)nicotinamide co-treated with Chlorpyrifos co-treated with Glyphosate co-treated with imidacloprid co-treated with Thiabendazole] results in decreased expression of CAP1 mRNA (PMID 33854195)
- [azoxystrobin co-treated with 2-chloro-N-(4-chlorobiphenyl-2-yl)nicotinamide co-treated with Chlorpyrifos co-treated with Glyphosate co-treated with imidacloprid co-treated with Thiabendazole] results in increased expression of CAPS2 mRNA (PMID 33854195)
- acetovanillone analog inhibits the reaction [Chlorpyrifos results in increased cleavage of CASP3 protein] (PMID 29859868)
- Acetylcysteine inhibits the reaction [Chlorpyrifos results in increased activity of CASP3 protein] (PMID 22714038)
- Berberine inhibits the reaction [Chlorpyrifos results in increased expression of CASP3 mRNA] (PMID 35439518)
- Chlorpyrifos promotes the reaction [iprodione results in increased expression of CASP3 protein] (PMID 33586219)
- Eugenol inhibits the reaction [Chlorpyrifos results in increased expression of CASP3 protein] (PMID 32096903)
- Farnesol inhibits the reaction [Chlorpyrifos results in increased cleavage of CASP3 protein] (PMID 38849050)
- Farnesol inhibits the reaction [Chlorpyrifos results in increased expression of CASP3 mRNA] (PMID 38849050)
- gingerol inhibits the reaction [Chlorpyrifos results in increased activity of CASP3 protein] (PMID 28373059)
- [Hesperidin co-treated with Chlorpyrifos] results in increased expression of CASP3 mRNA (PMID 33908150)
- iprodione promotes the reaction [Chlorpyrifos results in increased expression of CASP3 protein] (PMID 34060014)
- Plant Extracts inhibits the reaction [Chlorpyrifos results in increased activity of CASP3 protein] (PMID 31823260)
- Plant Extracts inhibits the reaction [Chlorpyrifos results in increased expression of CASP3 mRNA] (PMID 31823260)
- STAT1 protein affects the reaction [Chlorpyrifos results in increased activity of CASP3 protein] (PMID 29859868)
